Pathway figure: ROS-Induced NLRP3 Inflammasome Activation in the Formation of Calcium Oxalate Nephrolithiasis
Paper: Role of ROS-Induced NLRP3 Inflammasome Activation in the Formation of Calcium Oxalate Nephrolithiasis. Yunlong Liu, et al. Front Immunol. 2022;13:818625. PMC8828488, F1
Candidate Homo sapiens genes, from OCR of the figure and alias matching: NLRP3, TXNIP, CNP, IL1B, CD44

Caption: Possible mechanism and regulation of ROS-induced NLRP3 inflammasome activation in the formation of calcium oxalate nephrolithiasis. The secretion of mature forms of IL-1β and IL-18 is the result of NLRP3 inflammasome activation. These mediators have the properties of pro-inflammatory activation, which in turn promote the adhesion, aggregation and growth of crystals. The interaction of crystals or nanoparticles with cells can cause mitochondrial damage and increased NADPH oxidase activity, and then generate ROS, which mediates NLRP3 inflammasome transcription and activation through the ROS-dependent of NF-κB and autophagy signaling pathway. ER induces ROS production via NOX4 and ERO1 during stress. The release of Ca2+in the ER causes mitochondrial damage which further aggravates the release of ROS. High concentration of ROS can induce excessive activation of autophagy, thereby stimulate the inflammasomes to release a great number of inflammatory factors. The activation of NLRP3 inflammasome may further increase the level of autophagy, resulting in an inflammatory chain reaction.
